Pathway: thiamine diphosphate biosynthesis
Organism: Staphylococcus aureus (strain MSSA476)

Class: Cofactor biosynthesis

Member: Aminopyrimidine aminohydrolase, gene tenA (SAS1998), UniProt Q6G7L6, EC 3.5.99.2
  4-amino-5-aminomethyl-2-methylpyrimidine + H2O = 4-amino-5-hydroxymethyl-2-methylpyrimidine + NH4(+) [RHEA:31799]
  thiamine + H2O = 5-(2-hydroxyethyl)-4-methylthiazole + 4-amino-5-hydroxymethyl-2-methylpyrimidine + H(+) [RHEA:17509]
  Function: Catalyzes an amino-pyrimidine hydrolysis reaction at the C5' of the pyrimidine moiety of thiamine compounds, a reaction that is part of a thiamine salvage pathway. Thus, catalyzes the conversion of 4-amino-5-aminomethyl-2-methylpyrimidine to 4-amino-5-hydroxymethyl-2-methylpyrimidine (HMP). Is also able to catalyze the hydrolytic cleavage of thiamine; however, this thiaminase activity may not be physiologically relevant. Therefore, is probably involved in the regeneration of the thiamine pyrimidine from thiamine degraded products present in the environment, rather than in thiamine degradation.
  Evidence for the pathway: by similarity
Member: Probable tRNA sulfurtransferase, gene thiI (SAS1642), UniProt Q6G8L2, EC 2.8.1.4
  [ThiI sulfur-carrier protein]-S-sulfanyl-L-cysteine + a uridine in tRNA + 2 reduced [2Fe-2S]-[ferredoxin] + ATP + H(+) = [ThiI sulfur-carrier protein]-L-cysteine + a 4-thiouridine in tRNA + 2 oxidized [2Fe-2S]-[ferredoxin] + AMP + diphosphate [RHEA:24176]
  [ThiS sulfur-carrier protein]-C-terminal Gly-Gly-AMP + S-sulfanyl-L-cysteinyl-[cysteine desulfurase] + AH2 = [ThiS sulfur-carrier protein]-C-terminal-Gly-aminoethanethioate + L-cysteinyl-[cysteine desulfurase] + A + AMP + 2 H(+) [RHEA:43340]
  Location: Cytoplasm
  Evidence for the pathway: by sequence model

Sub-pathway: 4-amino-2-methyl-5-diphosphomethylpyrimidine from 5-amino-1-(5-phospho-D-ribosyl)imidazole
Step 2 of 3: Hydroxymethylpyrimidine/phosphomethylpyrimidine kinase, gene thiD (SAS1997), UniProt Q6G7L7, EC 2.7.1.49, 2.7.4.7
  4-amino-5-hydroxymethyl-2-methylpyrimidine + ATP = 4-amino-2-methyl-5-(phosphooxymethyl)pyrimidine + ADP + H(+) [RHEA:23096]
  4-amino-2-methyl-5-(phosphooxymethyl)pyrimidine + ATP = 4-amino-2-methyl-5-(diphosphooxymethyl)pyrimidine + ADP [RHEA:19893]
  Function: Catalyzes the phosphorylation of hydroxymethylpyrimidine phosphate (HMP-P) to HMP-PP, and of HMP to HMP-P.
Step 3 of 3: Hydroxymethylpyrimidine/phosphomethylpyrimidine kinase, gene thiD (SAS1997), UniProt Q6G7L7, EC 2.7.1.49, 2.7.4.7
  4-amino-5-hydroxymethyl-2-methylpyrimidine + ATP = 4-amino-2-methyl-5-(phosphooxymethyl)pyrimidine + ADP + H(+) [RHEA:23096]
  4-amino-2-methyl-5-(phosphooxymethyl)pyrimidine + ATP = 4-amino-2-methyl-5-(diphosphooxymethyl)pyrimidine + ADP [RHEA:19893]

Sub-pathway: 4-methyl-5-(2-phosphoethyl)-thiazole from 5-(2-hydroxyethyl)-4-methylthiazole
Step 1 of 1: Hydroxyethylthiazole kinase, gene thiM (SAS1996), UniProt Q6G7L8, EC 2.7.1.50
  5-(2-hydroxyethyl)-4-methylthiazole + ATP = 4-methyl-5-(2-phosphooxyethyl)-thiazole + ADP + H(+) [RHEA:24212]
  Cofactors: Mg(2+)
  Function: Catalyzes the phosphorylation of the hydroxyl group of 4-methyl-5-beta-hydroxyethylthiazole (THZ).
  Evidence for the pathway: by sequence model

Sub-pathway: thiamine phosphate from 4-amino-2-methyl-5-diphosphomethylpyrimidine and 4-methyl-5-(2-phosphoethyl)-thiazole
Step 1 of 1: Thiamine-phosphate synthase, gene thiE (SAS1995), UniProt Q6G7L9, EC 2.5.1.3
  2-[(2R,5Z)-2-carboxy-4-methylthiazol-5(2H)-ylidene]ethyl phosphate + 4-amino-2-methyl-5-(diphosphooxymethyl)pyrimidine + 2 H(+) = thiamine phosphate + CO2 + diphosphate [RHEA:47844]
  2-(2-carboxy-4-methylthiazol-5-yl)ethyl phosphate + 4-amino-2-methyl-5-(diphosphooxymethyl)pyrimidine + 2 H(+) = thiamine phosphate + CO2 + diphosphate [RHEA:47848]
  4-methyl-5-(2-phosphooxyethyl)-thiazole + 4-amino-2-methyl-5-(diphosphooxymethyl)pyrimidine + H(+) = thiamine phosphate + diphosphate [RHEA:22328]
  Cofactors: Mg(2+)
  Function: Condenses 4-methyl-5-(beta-hydroxyethyl)thiazole monophosphate (THZ-P) and 2-methyl-4-amino-5-hydroxymethyl pyrimidine pyrophosphate (HMP-PP) to form thiamine monophosphate (TMP).
  Evidence for the pathway: by sequence model
